NFKB and MAPK pathways
Molecular Basis of Inflammation in the Pathogenesis of Cardiomyopathies. Emanuele Monda, et al. Int J Mol Sci. 2020 Sep;21(18):6462. PMC7554875, F1

Schematic representation of NF-κB and MAPK pathways. Chaperone proteins are released by cardiac cells and bind to surface receptors on cardiac cell types activating specific signaling chronic inflammation. Cell surface toll-like receptors (TLR) are activated by Pathogen-Associated Molecular Patterns (PAMPs) or Danger-Associated Molecular Patterns (DAMPs) to initiate intracellular signaling. Myeloid Differentiation Primary Response 88 (MYD88) binds to Interleukin-1 Receptor-Associated Kinase 4 (IRAK4) and IRAK1/2. The IRAK complex interacts with TNF Receptor Associated Factor 6 (TRAF6). TRAF6 forms a complex with Mitogen-Activated Protein Kinase Kinase Kinase 7 (MAP3K7 or TAK1), MAP3K7 Binding Protein 1 (TAB1) and 2 (TAB2). TAK1 then activates the IκB Kinase (IKK) complex, thus activating the Nuclear Factor Kappa B (NF-κB). The released NF-κB translocates into the nucleus and mediates the expression of a number of proinflammatory cytokine genes. In addition, TAK1 can activate the Mitogen-Activated Protein Kinase (MAPK) signaling pathway. The MAPK signaling pathway can activate the transcription factor Activator Protein 1 (AP-1). The activation of NF-κB and AP-1 contributes to the expression of proinflammatory cytokines, such as IL-1, IL-6 and TNF-α.

Candidate Homo sapiens genes, from OCR of the figure and alias matching: SP2, MYD88, TNF, IRAK4, IRAK1
